Reaction: Unknown + 4-(2-aminophenyl)-2,4-dioxobutanoate = 4-methylsulfanyl-2-oxobutanoate + L-kynurenine
Not balanced or not checked.

The same reaction in each source database:
- SABIO-RK: L-Kynurenine + 4-Methylthio-2-oxobutanoate = Unknown + 4-(2-Aminophenyl)-2,4-dioxobutanoate

Names: kynurenine--oxoglutarate transaminase
EC numbers: 2.6.1.7 (kynurenine--oxoglutarate transaminase)
Source identifiers: SABIO-RK 13955
MetaNetX MNXR132493
